Caption: Genetic model of the Cu effects on Fe homeostasis in COPTOE. Deregulated Cu+ entrance by constitutive COPT overexpression under high Cu increased the Fe3+/Fe2+ ratio in roots. COPTOE displayed Fe deficiency symptoms probably as a consequence of the lack of Fe assimilatory response (IRT1/FRO2), since under high Cu conditions COPTOE plants activated the expression of the bHLH-Ib factors but not FIT. Cu excess increased ROS that could activate FEP2/FEP3 expression, which up-regulate bHLH-Ib factors. BTS affected bHLH-IVc stability and expression of its target genes (FER1, FER3 and At-NEET). Fe deficiency affected tetrapyrrole biosynthesis pathway and O2 consumption that could further increase ROS production and inhibit Fe uptake through retrograde signaling.
Paper: Deregulated High Affinity Copper Transport Alters Iron Homeostasis in Arabidopsis . Ana Perea-García, et al. Front Plant Sci. 2020;11:1106. PMC7390907, F8
Pathway figure: Genetic model of the Cu effects on Fe homeostasis in COPTOE
